GH2: pathway-derived functional interactions
Reactome functional interaction network. Organism: Homo sapiens.

- GH2 acts on [activation, same complex, shared input] GHR.
- GH2 acts on [catalysis] IRS1, IRS2, MAPK1, MAPK3.
- GH2 is acted on by [expression control] ATF1, CREB1, NFIC, SP1, TFAP2A, USF1, USF2.
- GH2 is functionally linked, without direction, to [same complex, same reaction, shared input] BTRC, CUL1, RBX1, SH2B1, SKP1.
- GH2 is functionally linked, without direction, to [same complex, shared input] CISH, CSH1, GH1, JAK2, LYN, PRL, PRLR, PTPN1, PTPN11, PTPN6, SOCS1, SOCS2, SOCS3, STAT1, STAT3, STAT5A, STAT5B.